NPEPL1
Organism: Homo sapiens
Identifier: Q8NDH3
Protein name: Probable aminopeptidase NPEPL1

Regulation collected from pathway and interaction resources:
AR (Androgen receptor) regulates transcription of NPEPL1 [HTRIdb; PMID 20610535]
hsa-miR-19a targets the mRNA of NPEPL1 [miRTarBase; PMID 22952885]

Intercellular roles and location: intracellular, receptor